GTP-Ras
Signalling relations curated in SPIKE. Organism: Homo sapiens.

Complex with members: Ras GTPases
Upstream: RASGAPs inhibits (-) GTP-Ras, acting on Ras GTPases [Grewal 2011, PMID 21779499]
Upstream: GDP-Ras activates (+) GTP-Ras, acting on Ras GTPases [Dunn 2005, PMID 15746962]
Downstream: GTP-Ras activates (+) RAL-GEFs by physical interaction [Neel 2011, PMID 21779498]
Downstream: GTP-Ras activates (+) RAF by phosphorylation [Dent 2003, PMID 12947395]
Downstream: GTP-Ras activates (+) GDP-Ras, acting on Ras GTPases [Nasir-ud-Din 2009, PMID 19718661]